Cytokine signaling through the Jak/Stat pathway in mammary gland development
Mammary Gland Growth Factors: Roles in Normal Development and in Cancer. Nancy E. Hynes, et al. Cold Spring Harb Perspect Biol. 2010 Aug;2(8):a003186. PMC2908768, Figure 4

Cytokine signaling through the Jak/Stat pathway in mammary gland development. Sequential activation of Stat6 and Stat5 control alveologenesis during pregnancy. These Stats are activated in response to specific ligands, IL-4 and IL-13 (Stat6) and Prl (Stat5) that bind to receptors of the cytokine family. During involution, cell death is mediated by Stat3, which is activated by LIF and then by OSM, which share the common gp130 receptor. Stat signaling is negatively regulated by the family of SOCS proteins that are direct transcriptional targets of each Stat factor. Once activated, Stats bind to similar consensus sequences but activate transcription of distinct sets of target genes to control mammary gland development.

Possible Homo sapiens genes, matched automatically to the figure's text: IL4, IL13, PRL, OSM, SOCS1, OSMR, SOCS3, SAA1
